Target: UBXN10
Organism: Homo sapiens
Identifier: Q96LJ8
Protein name: UBX domain-containing protein 10

Regulation collected from pathway and interaction resources:
- FOXP3 (Forkhead box protein P3) regulates transcription of UBXN10 [HTRIdb; PMID 20554955]
- SMARCA4 (SWI/SNF-related matrix-associated actin-dependent regulator of chromatin subfamily A member 4) regulates transcription of UBXN10 [PAZAR; PMID 19505939]
- Binding partners, no direction known: VCP [HINT, IntAct; PMID 18775313, 29997244]

Intercellular roles and location: intracellular